EHF: pathway-derived functional interactions
Reactome functional interaction network. Organism: Homo sapiens.

- EHF is acted on by [expression control] BATF, BCL11A, EBF1, EGR1, EP300, IRF4, MEF2A, NFKB1, PAX5, POU2F2, RXRA, SP1, SPI1, SRF, TCF12, USF2, YY1, ZEB1.